Receptor: GUCY1A1
Organism: Homo sapiens
Protein name: Guanylate cyclase soluble subunit alpha-1

Ligands in cell-cell communication lists:
Carbon monoxide: listed by MEBOCOST, MetaLinksDB; metabolite enzyme; metabolite activation
Nitric oxide: listed by MEBOCOST, MetaLinksDB; metabolite enzyme; metabolite activation; metabolite binding; score 939
Adenosine triphosphate: listed by MetaLinksDB; metabolite binding; score 450
CO (made or released through HMOX1+HMOX2): listed by NeuronChatDB; Gas
Calcium: listed by MetaLinksDB; metabolite binding; score 450
Chloride ion: listed by MetaLinksDB; metabolite binding; score 450
Cyclic GMP: listed by MetaLinksDB; metabolite activation; score 931
Glycerol: listed by MetaLinksDB; metabolite binding; score 907; score 900
Guanosine triphosphate: listed by MetaLinksDB; metabolite activation; score 930
NO (made or released through NOS1+NOS2+NOS3): listed by NeuronChatDB; Gas
Oleic acid: listed by MetaLinksDB; metabolite binding; score 555
Polyethylene glycol: listed by MetaLinksDB; metabolite binding; score 800
Sulfate: listed by MetaLinksDB; metabolite binding; score 563